EC 2.3.1.238: monacolin J acid methylbutanoate transferase (BRENDA)
MetaCyc pathways: lovastatin biosynthesis

Kennedy, J.; Auclair, K.; Kendrew, S.G.; Park, C.; Vederas, J.C.; Hutchinson, C.R. Modulation of polyketide synthase activity by accessory proteins during lovastatin biosynthesis (1999), Science, 284, 1368-1372.
Organisms: Aspergillus terreus
Protein: lovD (Q9Y7D1)
Natural substrates and products: monacolin J acid + (S)-2-methylbutanoyl-[2-methylbutanoate polyketide synthase] -> lovastatin acid + [2-methylbutanoate polyketide synthase]
Substrates and products: monacolin J acid + (S)-2-methylbutanoyl-[2-methylbutanoate polyketide synthase] -> lovastatin acid + [2-methylbutanoate polyketide synthase] (monacolin J acid i.e. (3R,5R)-7-[(1S,2S,6R,8S,8aR)-8-hydroxy-2,6-dimethyl-1,2,6,7,8,8a-hexahydronaphthalen-1-yl]-3,5-dihydroxyheptanoate; product: lovastatin acid i.e. (3R,5R)-7-[(1S,2S,6R,8S,8aR)-2,6-dimethyl-8-[[(2S)-2-methylbutanoyl]oxy]-1,2,6,7,8,8a-hexahydronaphthalen-1-yl]-3,5-dihydroxyheptanoate)
Subunits: x * 46000, SDS-PAGE
Molecular weight: 46000 Da (x * 46000, SDS-PAGE)
Names used: LovD

Xie, X.; Watanabe, K.; Wojcicki, W.A.; Wang, C.C.; Tang, Y. Biosynthesis of lovastatin analogs with a broadly specific acyltransferase (2006), Chem. Biol., 13, 1161-1169.
Organisms: Aspergillus terreus
Protein: lovD (Q9Y7D1)
Substrates and products: (S)-2-methylbutanoyl-N-acetylcysteamine + 6-hydroxy-6-demethylmonacolin J -> pravastatin + N-acetylcysteamine; (S)-2-methylbutanoyl-N-acetylcysteamine + monacolin J -> lovastatin + N-acetylcysteamine; alpha-dimethylbutanoyl-N-acetylcysteamine + 6-hydroxy-6-demethylmonacolin J -> huvastatin + N-acetylcysteamine; alpha-dimethylbutanoyl-N-acetylcysteamine + monacolin J -> simvastatin + N-acetylcysteamine; benzoyl-CoA + monacolin J -> ? + CoA; butanoyl-N-acetylcysteamine + monacolin J -> (1S,3R,7S,8S,8aR)-8-[2-[(2R,4R)-4-hydroxy-6-oxotetrahydro-2H-pyran-2-yl]ethyl]-3,7-dimethyl-1,2,3,7,8,8a-hexahydronaphthalen-1-yl butanoate + N-acetylcysteamine; butyryl-CoA + monacolin J -> (1S,3R,7S,8S,8aR)-8-[2-[(2R,4R)-4-hydroxy-6-oxotetrahydro-2H-pyran-2-yl]ethyl]-3,7-dimethyl-1,2,3,7,8,8a-hexahydronaphthalen-1-yl butanoate + CoA (87% conversion after 10 h); hexanoyl-N-acetylcysteamine + monacolin J -> ? + N-acetylcysteamine; the enzyme displays preference toward medium chain length (C3C6) acyl groups, with butyryl-CoA being the optimal alkylacyl-CoA substrate. Both acetyl- and octanoyl-CoA are poor substrates of LovD, with less than 10% acylation of monacolin J. The enzyme also catalyzes hydrolysis of lovastain to monacolin J. Butyryl-thioethane and butyryl-thioethanol are not competent substrates of the enzyme; pentanoyl-N-acetylcysteamine + monacolin J -> ? + N-acetylcysteamine
Inhibitors (-): monacolin J (competitive inhibitor of butyryl-CoA, substrate inhibition occurs due to binding of monacolin J to the free enzyme, forming a LovD-monacolin J complex and blocking entrance of butyryl-CoA); no substrate inhibition by butyryl-CoA at high concentrations is observed
Ki: 0.33 mM for monacolin J (pH 7.9, 25°C)
KM: Km-value for hydrolysis of lovastain to monacolin J is 0.56 mM; 1.59 mM for butyryl-CoA (pH 7.9, 25°C)
kcat: kcat-value for hydrolysis of lovastain to monacolin J is 0.0035/s
Variants: S76A (no activity)
pH optimum: 7.9 (assay at)
Temperature optimum: 25 °C (assay at)
Cloning: overexpression in Escherichia coli
Application: synthesis (the enzyme can be a useful biocatalyst for the synthesis of simvastatin and other statin analogs. It is an attractive enzyme for engineered biosynthesis of pharmaceutically important cholesterol-lowering drugs)
Names used: LovD

Xie, X.; Meehan, M.J.; Xu, W.; Dorrestein, P.C.; Tang, Y. Acyltransferase mediated polyketide release from a fungal megasynthase (2009), J. Am. Chem. Soc., 131, 8388-8389.
Organisms: Aspergillus terreus
Protein: lovD (Q9Y7D1)
Natural substrates and products: monacolin J acid + (S)-2-methylbutanoyl-[2-methylbutanoate polyketide synthase] -> lovastatin acid + [2-methylbutanoate polyketide synthase] (the enzyme is involved in lovastatin biosynthesis)
Substrates and products: monacolin J acid + (S)-2-methylbutanoyl-[2-methylbutanoate polyketide synthase] -> lovastatin acid + [2-methylbutanoate polyketide synthase] (the enzyme primarily interacts with the ACP domain of 2-methylbutanoate polyketide synthase (LovF) and the protein-protein interactions leads to highly efficient transfer of the diketide product)
KM: 0.039 mM for (S)-2-methylbutanoyl-[2-methylbutanoate polyketide synthase] (pH and temperature not specified in the publication)
kcat: 0.806 s-1 for (S)-2-methylbutanoyl-[2-methylbutanoate polyketide synthase] (pH and temperature not specified in the publication)
kcat/KM: 20.7 mM-1 s-1 for (S)-2-methylbutanoyl-[2-methylbutanoate polyketide synthase] (pH and temperature not specified in the publication)
Function: physiological function (the enzyme is involved in lovastatin biosynthesis)
Variants: S76A (active site mutant, no activity)
Names used: LovD